Disease: Chediak-Higashi syndrome
KEGG disease H02021
Category: Primary immunodeficiency

Chediak-Higashi syndrome (CHS) is a rare autosomal recessive disorder characterized by partial skin and ocular albinism, increased susceptibility to infections, and progressive neuropathy. Clinical reports of CHS have identified mutations in the CHS1/LYST gene.

Genes
- LYST (lysosomal trafficking regulator)

Parent group
- Other phagocyte defects
- Disorders of innate immunity
- Primary immunodeficiency disease
- Defects in lysosomal trafficking
- Lysosomal storage disease

Classification
- Human diseases in ICD-11 classification > 14 Diseases of the skin > Genetic or developmental disorders affecting the skin > EC23  Genetic disorders of skin pigmentation

Cross-references
- ICD-11: EC23.20
- MeSH: D002609
- OMIM: 214500

References
- Lim MS and Elenitoba-Johnson KS. The molecular pathology of primary immunodeficiencies. J Mol Diagn 6:59-83 (2004) doi:10.1016/S1525-1578(10)60493-X
- Barbosa MD et al. Identification of mutations in two major mRNA isoforms of the Chediak-Higashi syndrome gene in human and mouse. Hum Mol Genet 6:1091-8 (1997) PMID:9215680
